Autoinducer 2 import system permease protein lsrC (lsrC, b1514, UniProt P77672); also called AI-2 import system permease protein lsrC

Organism: Escherichia coli K-12 MG1655
Location: Cell inner membrane; Multi-pass membrane protein
General function: Involved in transporter activity
Specific function: Part of the ABC transporter complex lsrABCD involved in autoinducer 2 (AI-2) import. Probably responsible for the translocation of the substrate across the membrane (Probable)

Metabolites
(2R,4S)-2-Methyl-2,3,3,4-tetrahydroxytetrahydrofuran

Gene Ontology
Component: cell part; membrane
Function: transporter activity
Process: establishment of localization; transport

References
PMID 9097039, PMID 9278503, PMID 15919996, PMID 16738553, PMID 15743955, PMID 15601708